# Membrane attack complex
Type: complex
Organism: Homo sapiens
Identifier: SIGNOR-C313
Members: C5, C9, C8A, C8B, C8G, C7, C6

Targets:
1. Membrane attack complex (complex) up-regulates Cell_killing (phenotype) (indirect). PMID 30552328
2. Membrane attack complex (complex) up-regulates Membrane_disruption (phenotype) (indirect). PMID 30552328